MNXR166313: 1-alkylglycerophosphocholine O-acyltransferase

Reaction: a 1-O-alkyl-2-acyl-sn-glycero-3-phosphocholine + CoA = a 1-O-alkyl-sn-glycero-3-phosphocholine + an acyl-CoA
Not balanced or not checked.
Compounds:
- a 1-O-alkyl-2-acyl-sn-glycero-3-phosphocholine (MNXM1105953; chebi:36702), C9H18NO7P*2, charge 0, SMILES [*]OC[C@H](COP(=O)([O-])OCC[N+](C)(C)C)OC([*])=O
- CoA (MNXM727276; chebi:57287), C21H32N7O16P3S, charge -4, SMILES CC(C)(COP(=O)([O-])OP(=O)([O-])OC[C@H]1O[C@@H](N2C=NC3=C2N=CN=C3N)[C@H](O)[C@@H]1OP(=O)([O-])[O-])[C@@H](O)C(=O)NCCC(=O)NCCS
- a 1-O-alkyl-sn-glycero-3-phosphocholine (MNXM727572; chebi:30909), C8H19NO6P*, charge 0, SMILES [*]OC[C@@H](O)COP(=O)([O-])OCC[N+](C)(C)C
- an acyl-CoA (MNXM729257; chebi:58342), C22H31N7O17P3S*, charge -4, SMILES [*]C(=O)SCCNC(=O)CCNC(=O)[C@H](O)C(C)(C)COP(=O)([O-])OP(=O)([O-])OC[C@H]1O[C@@H](N2C=NC3=C2N=CN=C3N)[C@H](O)[C@@H]1OP(=O)([O-])[O-]
EC numbers: 2.3.1.63 (1-alkylglycerophosphocholine O-acyltransferase)

The same reaction in each source database:
- Rhea 23992: a 1-O-alkyl-sn-glycero-3-phosphocholine + an acyl-CoA = a 1-O-alkyl-2-acyl-sn-glycero-3-phosphocholine + CoA
